huperzine A
Rattus norvegicus, Comparative Toxicogenomics Database, MeSH C050426

Huperzine A results in decreased activity of protein:
- Ache (PMID 15135892)

Interactions in context:
- [huperzine A co-treated with tetramethylpyrazine] results in decreased activity of ACHE protein (PMID 20624417)
- CYP1A2 protein results in increased metabolism of huperzine A (PMID 12586202)
- CYP3A2 protein results in increased metabolism of huperzine A (PMID 12586202)
- CYP3A23-3A1 protein results in increased metabolism of huperzine A (PMID 12586202)
- huperzine A inhibits the reaction [Acetic Acid results in increased expression of IL1B protein] (PMID 23810507)
- huperzine A inhibits the reaction [Acetic Acid results in increased expression of RELA protein] (PMID 23810507)
- huperzine A inhibits the reaction [Acetic Acid results in increased expression of TNF protein] (PMID 23810507)

Effects on cell and tissue processes:
- huperzine A inhibits the reaction [1-Methyl-4-phenylpyridinium results in increased apoptotic process], in PC12 Cells (PMID 23201480)
- huperzine A inhibits the reaction [1-Methyl-4-phenylpyridinium results in decreased cell population proliferation], in PC12 Cells (PMID 23201480)
